EC 1.2.7.11: 2-oxoacid oxidoreductase (ferredoxin) (BRENDA) (part 1 of 2)
Reaction: a 2-oxocarboxylate + CoA + 2 oxidized ferredoxin = an acyl-CoA + CO2 + 2 reduced ferredoxin + 2 H+
Class: Oxidoreductases > Acting on the aldehyde or oxo group of donors > With an iron-sulfur protein as acceptor
Synonyms: 2-ketoacid:ferredoxin oxidoreductase, 2-oxoacid: ferredoxin oxidoreductase, 2-oxoacid:ferredoxin oxidoreductase, 2-oxoacid:ferredoxin oxidoreductases, Ape1473/1472, KOR, OFOR, OFOR1, OFOR2, StOFOR, StOFOR1, StOFOR2
BRENDA pathways: acetate fermentation; citric acid cycle; isoleucine metabolism; purine metabolism; threonine metabolism
KEGG pathways: Biosynthesis of secondary metabolites; Butanoate metabolism; Glycolysis / Gluconeogenesis; Methane metabolism; Microbial metabolism in diverse environments; Propanoate metabolism; Pyruvate metabolism
MetaCyc pathways: 2-oxobutanoate degradation II; Entner-Doudoroff pathway II (non-phosphorylative); L-alanine degradation V (oxidative Stickland reaction); L-glutamate degradation VII (to butanoate); L-isoleucine biosynthesis IV; TCA cycle V (2-oxoglutarate synthase); TCA cycle VI (Helicobacter); TCA cycle VII (acetate-producers); gluconeogenesis II (Methanobacterium thermoautotrophicum); incomplete reductive TCA cycle; isopropanol biosynthesis (engineered); lactate fermentation to acetate, CO2 and hydrogen (Desulfovibrionales); purine nucleobases degradation II (anaerobic); pyruvate decarboxylation to acetyl CoA III; pyruvate fermentation to acetate I; pyruvate fermentation to acetate III; pyruvate fermentation to acetate VI; pyruvate fermentation to acetate VII; pyruvate fermentation to acetone; pyruvate fermentation to butanoate; pyruvate fermentation to butanol I; pyruvate fermentation to ethanol III; pyruvate fermentation to hexanol (engineered); reductive TCA cycle I; reductive TCA cycle II; reductive glycine pathway of autotrophic CO2 fixation; reductive monocarboxylic acid cycle

Protein:
- Halobacterium salinarum, Sulfolobus sp., Sulfolobus sp. 7, Aeropyrum pernix, Saccharolobus solfataricus, Saccharolobus solfataricus DSM 1616, Saccharolobus solfataricus P1, Sulfurisphaera tokodaii, Desulfocurvibacter africanus, Hydrogenobacter thermophilus, Thermococcus kodakarensis [Kerscher 1981, Fukuda 2002, Nishizawa 2005, Park 2006, Luo 2009, Fukuda 2001, Yan 2014, Iwasaki 1995, Gibson 2016, Li 2016, Yokooji 2013]
- P72578, P72579 (P72578: alpha-subunit, and P72579: beta-subunit); Sulfolobus sp., Sulfolobus sp. 7 [Iwasaki 2001]
- P72578, P72579 (P72578: subunit alpha, P72579: subunit beta); Sulfolobus sp., Sulfolobus sp. 7 [Zhang 1996]
- Saci_2306 (Q4J6I9), korB (Q4J6I8) (Q4J6I9 i.e. alpha subunit, Q4J6I8 i.e. beta subunit KorB); Sulfolobus acidocaldarius, Sulfolobus acidocaldarius DSM 639 [Witt 2019]
- ST2433 (Q96XT4), ST2298 (Q96Y68) (ST2433 (Q96XT4): beta-subunit; ST2298 (Q96Y68): beta-subunit); Sulfurisphaera tokodaii 7 [Yan 2016]
- ST2435 (Q96XT2), ST2433 (Q96XT4), ST2300 (Q96Y66), ST2298 (Q96Y68) (ST2435 (Q96XT2), ST2433 (Q96XT4): Q96XT2: alpha-subunit (ST2435), Q96XT4: beta-subunit (ST2433); there is no evidence for the expression of the StOFOR2 (tk_24350/stk_24330 genes) in Sulfolobus tokodaii. Recombinant protein samples of STK_24350/STK_24330 are prepared and this enzyme is designated as StOFOR2; ST2300 (Q96Y66), ST2298 (Q96Y68): Q96Y66: alpha-subunit (ST2300), Q96Y68: beta-subunit (ST2298)); Sulfurisphaera tokodaii DSM 16993 [Yan 2016]
- ST2435 (Q96XT2), ST2433 (Q96XT4), ST2300 (Q96Y66), ST2298 (Q96Y68) (ST2435 (Q96XT2), ST2433 (Q96XT4): Q96XT2: alpha-subunit (ST2435), Q96XT4: beta-subunit (ST2433); there is no evidence for the expression of the StOFOR2 (tk_24350/stk_24330 genes) in Sulfolobus tokodaii. Recombinant protein samples of STK_24350/STK_24330 are prepared and this enzyme is designated as StOFOR2; ST2433 (Q96XT4): beta-subunit; ST2300 (Q96Y66), ST2298 (Q96Y68): Q96Y66: alpha-subunit (ST2300), Q96Y68: beta-subunit (ST2298); ST2298 (Q96Y68): beta-subunit); Sulfurisphaera tokodaii [Yan 2016]

Natural substrates and products:
- Ape1473/1472 operates in the TCA cycle of Aeropyrum pernix; Aeropyrum pernix [Nishizawa 2005]
- 2-oxoacid + CoA + oxidized ferredoxin -> acyl-CoA + CO2 + reduced ferredoxin + H+; Saccharolobus solfataricus, Desulfocurvibacter africanus, Hydrogenobacter thermophilus, Thermococcus kodakarensis [Gibson 2016, Li 2016, Yokooji 2013]
- 2-oxoglutarate + CoA + oxidized ferredoxin -> succinyl-CoA + CO2 + reduced ferredoxin + H+; Sulfurisphaera tokodaii, Sulfurisphaera tokodaii 7 [Yan 2016]
- pyruvate + CoA + 2 oxidized ferredoxin -> acetyl-CoA + CO2 + 2 reduced ferredoxin + 2 H+; Sulfurisphaera tokodaii [Yan 2014]

Substrates and products:
- enzyme displays broad substrate specificity toward 2-oxoacids, such as pyruvate, 2-oxobutanoate, and 2-oxoglutarate; Saccharolobus solfataricus, Saccharolobus solfataricus P1, Saccharolobus solfataricus DSM 1616 [Park 2006]
- enzyme is able to use low-potential ferredoxins of the green sulfur bacterium Chlorobium tepidum and of Sulfolobus acidocaldarius whereas CO2 fixation is not supported by the native ferredoxin of Desulfocurvibacter africanus. Methyl viologen as an artificial electron carrier also allows CO2 fixation; Sulfolobus acidocaldarius, Sulfolobus acidocaldarius DSM 639 [Witt 2019]
- no activity with 3-methyl-2-oxovalerate, 4-methyl-2-oxovalerate, 2-oxoisocaproic acid or 2-oxooctanoic acid, enzyme Ape1473/1472; Aeropyrum pernix [Nishizawa 2005]
- no activity with glyoxylate; Saccharolobus solfataricus, Saccharolobus solfataricus P1, Saccharolobus solfataricus DSM 1616 [Park 2006]
- the YPITP-motif is essential for the turnover of the reaction rather than the affinity toward 2-oxoacid; Sulfolobus sp., Sulfolobus sp. 7 [Fukuda 2001]
- 2-oxo-4-methylthiobutyrate + CoA + 2 methyl viologen -> 3-methylthiopropanoyl-CoA + CO2 + 2 reduced methyl viologen + 2 H+ (enzyme Ape1473/1472, 48% of the activity compared to glyoxylate); Aeropyrum pernix [Nishizawa 2005]
- 2-oxoadipate + CoA + 2 methyl viologen -> glutaryl-CoA + CO2 + 2 reduced methyl viologen + 2 H+ (enzyme Ape1473/1472, 49% of the activity compared to glyoxylate); Aeropyrum pernix [Nishizawa 2005]
- 2-oxobutanoate + CoA + 2 oxidized cytochrome c -> propanoyl-CoA + CO2 + 2 reduced cytochrome c + 2 H+; Saccharolobus solfataricus [Park 2006]
- 2-oxobutyrate + CoA + 2 oxidized methyl viologen -> propanoyl-CoA + CO2 + 2 reduced methyl viologen; Sulfurisphaera tokodaii, Sulfurisphaera tokodaii 7, Sulfurisphaera tokodaii DSM 16993 [Yan 2016]
- 2-oxobutyrate + CoA + 2 oxidized methyl viologen -> propanoyl-CoA + CO2 + 2 reduced methyl viologen (enzyme Ape1473/1472, 97% of the activity compared to glyoxylate); Aeropyrum pernix [Nishizawa 2005]
- 2-oxobutyrate + CoA + oxidized ferredoxin -> propanoyl-CoA + CO2 + reduced ferredoxin; Halobacterium salinarum, Sulfolobus sp., Sulfolobus sp. 7 [Kerscher 1981, Zhang 1996, Iwasaki 2001]
- 2-oxobutyrate + CoA + oxidized ferredoxin -> propanoyl-CoA + CO2 + reduced ferredoxin (Sulfolobus solfataricus ferredoxin contains a dicluster, i.e., a [3Fe-4S] cluster and a [4Fe-4S] cluster, and to possibly contain one zinc center); Saccharolobus solfataricus, Saccharolobus solfataricus P1, Saccharolobus solfataricus DSM 1616 [Park 2006]
- 2-oxobutyrate + CoA + oxidized ferredoxin -> propanoyl-CoA + CO2 + reduced ferredoxin (kcat/Km for 2-oxobutyrate is 60% compared to the kcat/Km-value for pyruvate, recombinant wild-type enzyme); Sulfolobus sp., Sulfolobus sp. 7 [Fukuda 2002]
- 2-oxoglutarate + CoA + 2 oxidized cytochrome c -> succinyl-CoA + CO2 + 2 reduced cytochrome c + 2 H+ (best substrate tested); Saccharolobus solfataricus [Park 2006]
- 2-oxoglutarate + CoA + 2 oxidized ferredoxin -> succinyl-CoA + CO2 + 2 reduced ferredoxin + 2 H+; Sulfolobus sp., Sulfolobus sp. 7 [Zhang 1996, Iwasaki 2001]
- 2-oxoglutarate + CoA + 2 oxidized ferredoxin -> succinyl-CoA + CO2 + 2 reduced ferredoxin + 2 H+ (because 2-oxoacid oxidoreductase enzymes from Sulfolobus tokodaii lack the intramolecular Fd-like domain V, there is a large pocket surrounded by domains III and VI in each protomer, which appears to be able to bind an external ferredoxin molecule); Sulfurisphaera tokodaii, Sulfurisphaera tokodaii DSM 16993 [Yan 2016]
- 2-oxoglutarate + CoA + 2 oxidized ferredoxin -> succinyl-CoA + CO2 + 2 reduced ferredoxin + 2 H+ (kcat/Km for 2-oxobutyrate is 12% of the kcat/Km-value for pyruvate, a cognate Zn-7Fe-ferredoxin serves as an electron acceptor); Sulfolobus sp., Sulfolobus sp. 7 [Fukuda 2001]
- 2-oxoglutarate + CoA + 2 oxidized ferredoxin -> succinyl-CoA + CO2 + 2 reduced ferredoxin + 2 H+ (kcat/Km for 2-oxoglutarate is 12% compared to the kcat/Km-value for pyruvate, recombinant wild-type enzyme); Sulfolobus sp., Sulfolobus sp. 7 [Fukuda 2002]
- 2-oxoglutarate + CoA + 2 oxidized ferredoxin -> succinyl-CoA + CO2 + 2 reduced ferredoxin + 2 H+ (relative activity is 20.4% compared to 2-oxoglutarate, kcat/Km for 2-oxoglutarate is 6.5% compared to kcat/Km for 2-oxobutyrate); Saccharolobus solfataricus, Saccharolobus solfataricus P1, Saccharolobus solfataricus DSM 1616 [Park 2006]
- 2-oxoglutarate + CoA + 2 oxidized ferredoxin -> succinyl-CoA + CO2 + 2 reduced ferredoxin + 2 H+ (specific activity under optimal conditions is 36% of the specific activity with 2-oxobutyrate); Halobacterium salinarum [Kerscher 1981]
- 2-oxoglutarate + CoA + 2 oxidized ferredoxin -> succinyl-CoA + CO2 + 2 reduced ferredoxin + 2 H+ (the recombinant enzyme StOFOR2 exhibits a preference for pyruvate over 2-oxoglutarate. Because 2-oxoacid oxidoreductase enzymes from Sulfolobus tokodaii lack the intramolecular Fd-like domain V, there is a large pocket surrounded by domains III and VI in each protomer, which appears to be able to bind an external ferredoxin molecule); Sulfurisphaera tokodaii, Sulfurisphaera tokodaii DSM 16993 [Yan 2016]
- 2-oxoglutarate + CoA + 2 oxidized methyl viologen -> succinyl-CoA + CO2 + 2 reduced methyl viologen + 2 H+ (enzyme Ape1473/1472, 94% of the activity compared to glyoxylate); Aeropyrum pernix [Nishizawa 2005]
- 2-oxoglutarate + CoA + oxidized methyl viologen -> succinyl-CoA + CO2 + reduced methyl viologen + H+; Sulfurisphaera tokodaii, Sulfurisphaera tokodaii 7 [Yan 2016]
- 2-oxoglutarate + CoA + oxidized methyl viologen <=> succinoyl-CoA + CO2 + reduced methyl viologen; Sulfolobus acidocaldarius, Sulfolobus acidocaldarius DSM 639 [Witt 2019]
- 4-hydroxyphenylpyruvate + CoA + 2 methyl viologen -> (4-hydroxyphenyl)acetyl-CoA + CO2 + 2 reduced methyl viologen + 2 H+ (enzyme Ape1473/1472, 16% of the activity compared to glyoxylate); Aeropyrum pernix [Nishizawa 2005]
- acetyl-CoA + CO2 + 2 reduced ferredoxin + 2 H+ <=> pyruvate + CoA + 2 oxidized ferredoxin; Sulfolobus acidocaldarius, Sulfolobus acidocaldarius DSM 639 [Witt 2019]
- acetyl-CoA + CO2 + 2 reduced methyl viologen + 2 H+ <=> pyruvate + CoA + 2 oxidized methyl viologen; Sulfolobus acidocaldarius [Witt 2019]
- glyoxylate + CoA + 2 oxidized methyl viologen -> formyl-CoA + CO2 + 2 reduced methyl viologen + 2 H+ (enzyme Ape1473/1472); Aeropyrum pernix [Nishizawa 2005]
- hydroxypyruvate + CoA + 2 methyl viologen -> ? (enzyme Ape1473/1472, 55% of the activity compared to glyoxylate); Aeropyrum pernix [Nishizawa 2005]
- phenylpyruvate + CoA + 2 methyl viologen -> phenylacetyl-CoA + CO2 + 2 reduced methyl viologen + 2 H+ (enzyme Ape1473/1472, 24% of the activity compared to glyoxylate); Aeropyrum pernix [Nishizawa 2005]
- phenylpyruvate + CoA + 2 methyl viologen -> phenylacetyl-CoA + CO2 + 2 reduced methyl viologen + 2 H+ (enzyme Ape1473/1472, 36% of the activity compared to glyoxylate); Aeropyrum pernix [Nishizawa 2005]
- pyruvate + CoA + 2 oxidized cytochrome c -> acetyl-CoA + CO2 + 2 reduced cytochrome c + 2 H+; Saccharolobus solfataricus [Park 2006]
- pyruvate + CoA + 2 oxidized ferredoxin -> acetyl-CoA + CO2 + 2 reduced ferredoxin + 2 H+; Sulfolobus sp., Sulfolobus sp. 7 [Fukuda 2002, Iwasaki 2001]
- pyruvate + CoA + 2 oxidized ferredoxin -> acetyl-CoA + CO2 + 2 reduced ferredoxin + 2 H+ (Lys125 in subunit b is the critical residue that interacts with CoA); Sulfurisphaera tokodaii [Luo 2009]
- pyruvate + CoA + 2 oxidized ferredoxin -> acetyl-CoA + CO2 + 2 reduced ferredoxin + 2 H+ (Vmax/Km is 1.9fold higher than that for 2-oxoglutarate); Sulfolobus sp., Sulfolobus sp. 7 [Zhang 1996]
- pyruvate + CoA + 2 oxidized ferredoxin -> acetyl-CoA + CO2 + 2 reduced ferredoxin + 2 H+ (a cognate Zn-7Fe-ferredoxin serves as an electron acceptor); Sulfolobus sp., Sulfolobus sp. 7 [Fukuda 2001]
- pyruvate + CoA + 2 oxidized ferredoxin -> acetyl-CoA + CO2 + 2 reduced ferredoxin + 2 H+ (because 2-oxoacid oxidoreductase enzymes from Sulfolobus tokodaii lack the intramolecular Fd-like domain V, there is a large pocket surrounded by domains III and VI in each protomer, which appears to be able to bind an external ferredoxin molecule); Sulfurisphaera tokodaii, Sulfurisphaera tokodaii DSM 16993 [Yan 2016]
- pyruvate + CoA + 2 oxidized ferredoxin -> acetyl-CoA + CO2 + 2 reduced ferredoxin + 2 H+ (relative activity is 31.2% compared to 2-oxoglutarate, kcat/Km for pyruvate is 19% compared to kcat/Km for 2-oxobutyrate); Saccharolobus solfataricus, Saccharolobus solfataricus P1, Saccharolobus solfataricus DSM 1616 [Park 2006]
- pyruvate + CoA + 2 oxidized ferredoxin -> acetyl-CoA + CO2 + 2 reduced ferredoxin + 2 H+ (specific activity under optimal conditions is 65% of the specific activity with 2-oxobutyrate); Halobacterium salinarum [Kerscher 1981]
- pyruvate + CoA + 2 oxidized ferredoxin -> acetyl-CoA + CO2 + 2 reduced ferredoxin + 2 H+ (the recombinant enzyme StOFOR2 exhibits a preference for pyruvate over 2-oxoglutarate. The carboxylate group of pyruvate is recognized by Arg344 and Thr257 from the alpha-subunit of); Sulfurisphaera tokodaii, Sulfurisphaera tokodaii DSM 16993 [Yan 2016]
- pyruvate + CoA + 2 oxidized ferredoxin <=> acetyl-CoA + CO2 + 2 reduced ferredoxin + 2 H+; Sulfolobus acidocaldarius, Sulfolobus acidocaldarius DSM 639 [Witt 2019]
- pyruvate + CoA + 2 oxidized methyl viologen -> acetyl-CoA + CO2 + 2 reduced methyl viologen + 2 H+; Sulfurisphaera tokodaii, Sulfurisphaera tokodaii DSM 16993 [Yan 2016]
- pyruvate + CoA + 2 oxidized methyl viologen -> acetyl-CoA + CO2 + 2 reduced methyl viologen + 2 H+ (enzyme Ape1473/1472, 95% of the activity compared to glyoxylate); Aeropyrum pernix [Nishizawa 2005]
- pyruvate + CoA + 2 oxidized methyl viologen <=> acetyl-CoA + CO2 + 2 reduced methyl viologen + 2 H+; Sulfolobus acidocaldarius, Sulfolobus acidocaldarius DSM 639 [Witt 2019]
- pyruvate + CoA + oxidized methyl viologen -> ?; Sulfurisphaera tokodaii, Sulfurisphaera tokodaii 7 [Yan 2016]

Cofactors:
- [4Fe-4S]-center; Sulfurisphaera tokodaii [Yan 2016]
- [4Fe-4S]-center (alpha/beta-subunit heterodimers contain 4Fe-4S cluster); Sulfurisphaera tokodaii [Yan 2016]
- Ferredoxin (alpha/beta-subunit heterodimers lack an intramolecular ferredoxin domain. Because 2-oxoacid oxidoreductase enzymes from Sulfolobus tokodaii lack the intramolecular Fd-like domain V, there is a large pocket surrounded by domains III and VI in each protomer, which appears to be able to bind an external ferredoxin molecule); Sulfurisphaera tokodaii [Yan 2016]
- Ferredoxin (enzyme contains a dicluster, [3Fe-4S][4Fe-4S], type ferredoxin of 11000 Da by SDS-PAGE and of 11180 Da by MALDI-TOF mass spectrometry); Saccharolobus solfataricus [Park 2006]
- iron-sulfur centre (the enzyme contains one [4Fe-4S]2+,1+ cluster); Sulfolobus sp. [Iwasaki 2001]
- thiamine diphosphate; Sulfolobus sp., Sulfurisphaera tokodaii, Saccharolobus solfataricus, Desulfocurvibacter africanus [Fukuda 2001, Yan 2016, Gibson 2016]
- thiamine diphosphate (alpha/beta-subunit heterodimers contain thiamin diphosphate); Sulfurisphaera tokodaii [Yan 2016]
- thiamine diphosphate (enzyme contains one thiamine diphosphate); Sulfolobus sp. [Iwasaki 2001]
- thiamine diphosphate (intact enzyme molecule contains two molecules of thiamin diphosphate); Halobacterium salinarum [Kerscher 1981]
- thiamine diphosphate (the enzyme contains one thiamine diphosphate per alphabeta structure); Sulfolobus sp. [Zhang 1996]

Metals and ions:
- 4Fe-4S center (the enzyme has one [4FeĀ4S]2+ cluster, ligated by 4 Cys residues, C12, C15, C46, and C197. All four Cys are required to fold a [4FeĀ4S] cluster for oxidative decarboxylation of pyruvate including the formation of a stable hydroxyethyl-thiamine diphosphate radical); Sulfurisphaera tokodaii [Yan 2014]
- Iron (contains one [4Fe-4S]2+,1+ cluster per alpha/beta structure); Sulfolobus sp. [Zhang 1996]
- Iron (intact enzyme molecule contains two [4Fe-4S](2+,1+) clusters); Halobacterium salinarum [Kerscher 1981]
- iron-sulfur centre (the enzyme contains one [4Fe-4S]2+,1+ cluster); Sulfolobus sp. [Iwasaki 2001]
- Mg2+ (contains 1.4 mol of Mg per mol of protein); Sulfolobus sp. [Zhang 1996]
- Mg2+ (contains two Mg2+ per dimer); Sulfolobus sp. [Iwasaki 2001]
- Mg2+ (natural enzyme: 1.4 mol/mol, recombinant enzyme 1.9 mol/mol); Sulfolobus sp. [Fukuda 2001]
- Mg2+ (required); Sulfurisphaera tokodaii [Yan 2016]

Inhibitors (-):
- 4-fluoro-7-nitrobenzofurazan (0.001 mM inhibitor with 0.01 mM enzyme decreases the activity by about 20% and 0.003 mM inhibitor with 0.01 mM enzyme decreases the activity by around 50%. Inactivation is prevented by CoA); Sulfurisphaera tokodaii [Luo 2009]
- CoA (substrate inhibition); Halobacterium salinarum [Kerscher 1981]
- KCl (10–20% inhibition is observed with 50 mM KCl, while with higher concentrations (maximum, 0.6 M), 46–65% activation is reached, and further increased concentrations of KCl are inhibitory, enzyme Ape1473/1472); Aeropyrum pernix [Nishizawa 2005]

KM:
- kinetic parameters of mutant enzymes; Sulfolobus sp. [Fukuda 2002]
- 0.05 mM for CoA (pH 8.5, 80°C, mutant enzyme K173A); Sulfurisphaera tokodaii [Luo 2009]
- 0.07 mM for 2-oxobutyrate (pH and temperature not specified in the publication); Halobacterium salinarum [Kerscher 1981]
- 0.07 mM for oxidized ferredoxin (cosubstrates: 1 mM 2-oxoxbutyrate, 0.05 mM CoA, pH and temperature not specified in the publication); Halobacterium salinarum [Kerscher 1981]
- 0.07 mM for oxidized ferredoxin (cosubstrates: 1 mM pyruvate, 0.05 mM CoA, pH and temperature not specified in the publication); Halobacterium salinarum [Kerscher 1981]
- 0.074 mM for CoA (pH 8.5, 80°C, wild-type enzyme); Sulfurisphaera tokodaii [Luo 2009]
- 0.1 mM for pyruvate (pH and temperature not specified in the publication); Halobacterium salinarum [Kerscher 1981]
- 0.11 mM for pyruvate (pH 7.5, 80°C, mutant enzyme T256S); Sulfolobus sp. [Fukuda 2001]
- 0.13 mM for pyruvate (pH 7.5, 80°C, mutant enzyme I255S); Sulfolobus sp. [Fukuda 2001]
- 0.14 mM for pyruvate (pH 7.5, 80°C, mutant enzyme T256A); Sulfolobus sp. [Fukuda 2001]
- 0.163 mM for 2-oxoglutarate (pH 7.0, 55°C); Saccharolobus solfataricus [Park 2006]
- 0.17 mM for pyruvate (pH 7.5, 80°C, mutant enzyme P254G); Sulfolobus sp. [Fukuda 2001]
- 0.17 mM for pyruvate (pH 7.5, 80°C, mutant enzyme T256V); Sulfolobus sp. [Fukuda 2001]
- 0.19 mM for pyruvate (pH 7.5, 80°C, mutant enzyme I255M); Sulfolobus sp. [Fukuda 2001]
- 0.25 mM for pyruvate (pH 6.8, 50°C); Sulfolobus sp. [Zhang 1996]
- 0.25 mM for pyruvate (pH 7.5, 80°C, mutant enzyme I255V); Sulfolobus sp. [Fukuda 2001]
- 0.25 mM for pyruvate (pH and temperature not specified in the publication); Sulfolobus sp. [Iwasaki 2001]
- 0.275 mM for pyruvate (pH 7.0, 55°C); Saccharolobus solfataricus [Park 2006]
- 0.28 mM for pyruvate (pH 7.5, 80°C, mutant enzyme I255L); Sulfolobus sp. [Fukuda 2001]
- 0.28 mM for pyruvate (pH 7.5, 80°C, natural and recombinant wild-type enzyme); Sulfolobus sp. [Fukuda 2002]
- 0.28 mM for pyruvate (pH 7.5, 80°C, naturale enzyme); Sulfolobus sp. [Fukuda 2001]
- 0.31 mM for pyruvate (pH 7.5, 80°C, mutant enzyme P253F); Sulfolobus sp. [Fukuda 2001]
- 0.32 mM for pyruvate (pH 8.5, 80°C, cosubstrate: oxidized methyl viologen, enzyme StOFOR1); Sulfurisphaera tokodaii [Yan 2016]
- 0.32 mM for pyruvate (wild type enzyme, at pH 8.5 and 80°C); Sulfurisphaera tokodaii [Yan 2016]
- 0.33 mM for 2-oxoglutarate (pH 7.5, 80°C, mutant enzyme T256V); Sulfolobus sp. [Fukuda 2001]
- 0.33 mM for pyruvate (pH 7.5, 80°C, recombinant enzyme); Sulfolobus sp. [Fukuda 2001]
- 0.37 mM for 2-oxoglutarate (pH 7.5, 80°C, mutant enzyme T256A); Sulfolobus sp. [Fukuda 2001]
- 0.38 mM for pyruvate (pH 8.5, 80°C, enzyme Ape1473/1472); Aeropyrum pernix [Nishizawa 2005]
- 0.45 mM for 2-oxobutyrate (pH 7.5, 80°C, recombinant wild-type enzyme); Sulfolobus sp. [Fukuda 2002]
- 0.48 mM for 2-oxobutyrate (pH 7.5, 80°C, natural enzyme); Sulfolobus sp. [Fukuda 2002]
- 0.49 mM for pyruvate (mutant enzyme S41A, at pH 8.5 and 80°C); Sulfurisphaera tokodaii [Yan 2016]
- 0.49 mM for pyruvate (pH 8.5, 80°C, cosubstrate: oxidized methyl viologen, mutant enzyme StOFOR1 with mutation S41A in alpha-subunit); Sulfurisphaera tokodaii [Yan 2016]
- 0.5 mM for 2-oxoglutarate (pH 8.5, 80°C, enzyme Ape1473/1472); Aeropyrum pernix [Nishizawa 2005]
- 0.51 mM for pyruvate (mutant enzyme T349L, at pH 8.5 and 80°C); Sulfurisphaera tokodaii [Yan 2016]
- 0.51 mM for pyruvate (pH 8.5, 80°C, cosubstrate: oxidized methyl viologen, mutant enzyme StOFOR1 with mutation T349L in alpha-subunit); Sulfurisphaera tokodaii [Yan 2016]
- 0.516 mM for 2-oxobutanoate (pH 7.0, 55°C); Saccharolobus solfataricus [Park 2006]
- 0.516 mM for 2-oxobutyrate (pH 7.0, 55°C); Saccharolobus solfataricus [Park 2006]
- 0.72 mM for 2-oxoglutarate (pH 7.5, 80°C, recombinant enzyme); Sulfolobus sp. [Fukuda 2001]
- 0.85 mM for 2-oxoglutarate (pH 7.5, 80°C, natural enzyme); Sulfolobus sp. [Fukuda 2001]
- 0.85 mM for 2-oxoglutarate (pH 7.5, 80°C, recombinant wild-type enzyme); Sulfolobus sp. [Fukuda 2002]
- 0.87 mM for 2-oxoglutarate (pH 6.8, 50°C); Sulfolobus sp. [Zhang 1996]
- 0.87 mM for 2-oxoglutarate (pH 7.5, 80°C, natural enzyme); Sulfolobus sp. [Fukuda 2002]
- 0.87 mM for 2-oxoglutarate (pH and temperature not specified in the publication); Sulfolobus sp. [Iwasaki 2001]
- 0.89 mM for 2-oxoglutarate (pH 7.5, 80°C, mutant enzyme I255S); Sulfolobus sp. [Fukuda 2001]
- 0.91 mM for pyruvate (mutant enzyme K49I, at pH 8.5 and 80°C); Sulfurisphaera tokodaii [Yan 2016]
- 0.91 mM for pyruvate (pH 8.5, 80°C, cosubstrate: oxidized methyl viologen, mutant enzyme StOFOR1 with mutation K49I in alpha-subunit); Sulfurisphaera tokodaii [Yan 2016]
- 1.1 mM for 2-oxoglutarate (pH 7.5, 80°C, mutant enzyme I255L); Sulfolobus sp. [Fukuda 2001]
- 1.1 mM for 2-oxoglutarate (pH and temperature not specified in the publication); Halobacterium salinarum [Kerscher 1981]
- 1.17 mM for CoA (pH 8.5, 80°C, mutant enzyme K125A); Sulfurisphaera tokodaii [Luo 2009]
- 1.2 mM for 2-oxoglutarate (pH 7.5, 80°C, mutant enzyme P254G); Sulfolobus sp. [Fukuda 2001]
- 1.3 mM for 2-oxoglutarate (pH 7.5, 80°C, mutant enzyme I255M); Sulfolobus sp. [Fukuda 2001]
- 1.5 mM for 2-oxoglutarate (pH 7.5, 80°C, mutant enzyme P253F); Sulfolobus sp. [Fukuda 2001]
- 1.6 mM for pyruvate (pH 8.5, 80°C, cosubstrate: oxidized methyl viologen, enzyme StOFOR2); Sulfurisphaera tokodaii [Yan 2016]
- 1.6 mM for pyruvate (wild type enzyme, at pH 8.5 and 80°C); Sulfurisphaera tokodaii [Yan 2016]
- 15 mM for 2-oxoglutarate (pH 8.5, 80°C, cosubstrate: oxidized methyl viologen, enzyme StOFOR2); Sulfurisphaera tokodaii [Yan 2016]
- 15 mM for 2-oxoglutarate (wild type enzyme, at pH 8.5 and 80°C); Sulfurisphaera tokodaii [Yan 2016]
- 2.1 mM for 2-oxoglutarate (pH 7.5, 80°C, mutant enzyme T256S); Sulfolobus sp. [Fukuda 2001]
- 2.1 mM for 2-oxoglutarate (pH 8.5, 80°C, cosubstrate: oxidized methyl viologen, enzyme StOFOR1); Sulfurisphaera tokodaii [Yan 2016]
- 2.1 mM for 2-oxoglutarate (wild type enzyme, at pH 8.5 and 80°C); Sulfurisphaera tokodaii [Yan 2016]
- 2.3 mM for 2-oxoglutarate (mutant enzyme T349L, at pH 8.5 and 80°C); Sulfurisphaera tokodaii [Yan 2016]
- 2.3 mM for 2-oxoglutarate (pH 8.5, 80°C, cosubstrate: oxidized methyl viologen, mutant enzyme StOFOR1 with mutation T349L in alpha-subunit); Sulfurisphaera tokodaii [Yan 2016]
- 3.2 mM for 2-oxoglutarate (mutant enzyme S41A, at pH 8.5 and 80°C); Sulfurisphaera tokodaii [Yan 2016]
- 3.2 mM for 2-oxoglutarate (pH 8.5, 80°C, cosubstrate: oxidized methyl viologen, mutant enzyme StOFOR1 with mutation S41A in alpha-subunit); Sulfurisphaera tokodaii [Yan 2016]
- 3.3 mM for 2-oxoglutarate (pH 7.5, 80°C, mutant enzyme I255V); Sulfolobus sp. [Fukuda 2001]

kcat:
- 1.5 s-1 for 2-oxobutanoate (pH 7.0, 55°C); Saccharolobus solfataricus [Park 2006]
- 1.55 s-1 for 2-oxobutyrate (pH 7.0, 55°C); Saccharolobus solfataricus [Park 2006]
- 1.7 s-1 for 2-oxoglutarate (pH 7.5, 80°C, mutant enzyme I255V); Sulfolobus sp. [Fukuda 2001]
- 10 s-1 for 2-oxoglutarate (pH 7.5, 80°C, mutant enzyme I255M); Sulfolobus sp. [Fukuda 2001]
- 17 s-1 for 2-oxoglutarate (pH 7.5, 80°C, recombinant enzyme); Sulfolobus sp. [Fukuda 2001]
- 19 s-1 for 2-oxoglutarate (pH 7.5, 80°C, natural enzyme); Sulfolobus sp. [Fukuda 2001]
- 2.2 s-1 for pyruvate (pH 7.5, 80°C, mutant enzyme P253F); Sulfolobus sp. [Fukuda 2001]
- 2.4 s-1 for pyruvate (pH 7.0, 55°C); Saccharolobus solfataricus [Park 2006]
- 3.2 s-1 for pyruvate (pH 7.5, 80°C, mutant enzyme I255S); Sulfolobus sp. [Fukuda 2001]
- 3.6 s-1 for pyruvate (pH 7.5, 80°C, mutant enzyme P254G); Sulfolobus sp. [Fukuda 2001]
- 4.1 s-1 for pyruvate (pH 7.5, 80°C, mutant enzyme T256S); Sulfolobus sp. [Fukuda 2001]
- 4.3 s-1 for pyruvate (pH 7.5, 80°C, mutant enzyme T256A); Sulfolobus sp. [Fukuda 2001]
- 4.6 s-1 for pyruvate (pH 7.5, 80°C, mutant enzyme T256V); Sulfolobus sp. [Fukuda 2001]
- 48 s-1 for pyruvate (pH 7.5, 80°C, recombinant enzyme); Sulfolobus sp. [Fukuda 2001]
- 5.1 s-1 for 2-oxoglutarate (pH 7.5, 80°C, mutant enzyme I255L); Sulfolobus sp. [Fukuda 2001]
- 5.2 s-1 for 2-oxoglutarate (pH 7.5, 80°C, mutant enzyme P254G); Sulfolobus sp. [Fukuda 2001]
- 5.3 s-1 for 2-oxoglutarate (pH 7.5, 80°C, mutant enzyme P253F); Sulfolobus sp. [Fukuda 2001]
- 5.5 s-1 for 2-oxoglutarate (pH 7.5, 80°C, mutant enzyme T256A); Sulfolobus sp. [Fukuda 2001]
- 5.7 s-1 for pyruvate (pH 7.5, 80°C, mutant enzyme I255L); Sulfolobus sp. [Fukuda 2001]
- 51 s-1 for pyruvate (pH 7.5, 80°C, naturale enzyme); Sulfolobus sp. [Fukuda 2001]
- 6 s-1 for pyruvate (pH 7.5, 80°C, mutant enzyme I255V); Sulfolobus sp. [Fukuda 2001]
- 6.7 s-1 for 2-oxoglutarate (pH 7.5, 80°C, mutant enzyme T256V); Sulfolobus sp. [Fukuda 2001]
- 7.4 s-1 for 2-oxoglutarate (pH 7.5, 80°C, mutant enzyme I255S); Sulfolobus sp. [Fukuda 2001]
- 7.4 s-1 for 2-oxoglutarate (pH 7.5, 80°C, mutant enzyme T256S); Sulfolobus sp. [Fukuda 2001]
- 7.5 s-1 for 2-oxoglutarate (pH 7.0, 55°C); Saccharolobus solfataricus [Park 2006]
- 7.53 s-1 for 2-oxoglutarate (pH 7.0, 55°C); Saccharolobus solfataricus [Park 2006]
- 7.9 s-1 for pyruvate (pH 7.5, 80°C, mutant enzyme I255M); Sulfolobus sp. [Fukuda 2001]

kcat/KM:
- 0.52 mM-1 s-1 for 2-oxoglutarate (pH 7.5, 80°C, mutant enzyme I255V); Sulfolobus sp. [Fukuda 2001]
- 146 mM-1 s-1 for pyruvate (pH 7.5, 80°C, recombinant enzyme); Sulfolobus sp. [Fukuda 2001]
- 15 mM-1 s-1 for 2-oxoglutarate (pH 7.5, 80°C, mutant enzyme T256A); Sulfolobus sp. [Fukuda 2001]
- 182 mM-1 s-1 for pyruvate (pH 7.5, 80°C, naturale enzyme); Sulfolobus sp. [Fukuda 2001]
- 20 mM-1 s-1 for 2-oxoglutarate (pH 7.5, 80°C, mutant enzyme T256V); Sulfolobus sp. [Fukuda 2001]
- 20 mM-1 s-1 for pyruvate (pH 7.5, 80°C, mutant enzyme I255L); Sulfolobus sp. [Fukuda 2001]
- 21 mM-1 s-1 for pyruvate (pH 7.5, 80°C, mutant enzyme P254G); Sulfolobus sp. [Fukuda 2001]
- 22 mM-1 s-1 for 2-oxoglutarate (pH 7.5, 80°C, natural enzyme); Sulfolobus sp. [Fukuda 2001]
- 23 mM-1 s-1 for 2-oxoglutarate (pH 7.5, 80°C, recombinant enzyme); Sulfolobus sp. [Fukuda 2001]
- 24 mM-1 s-1 for pyruvate (pH 7.5, 80°C, mutant enzyme I255V); Sulfolobus sp. [Fukuda 2001]
- 25 mM-1 s-1 for pyruvate (pH 7.5, 80°C, mutant enzyme I255S); Sulfolobus sp. [Fukuda 2001]
- 28 mM-1 s-1 for pyruvate (pH 7.5, 80°C, mutant enzyme T256V); Sulfolobus sp. [Fukuda 2001]
- 3 mM-1 s-1 for 2-oxobutanoate (pH 7.0, 55°C); Saccharolobus solfataricus [Park 2006]
- 3 mM-1 s-1 for 2-oxobutyrate (pH 7.0, 55°C); Saccharolobus solfataricus [Park 2006]
- 3.4 mM-1 s-1 for 2-oxoglutarate (pH 7.5, 80°C, mutant enzyme T256S); Sulfolobus sp. [Fukuda 2001]
- 3.6 mM-1 s-1 for 2-oxoglutarate (pH 7.5, 80°C, mutant enzyme P253F); Sulfolobus sp. [Fukuda 2001]
- 31 mM-1 s-1 for pyruvate (pH 7.5, 80°C, mutant enzyme T256A); Sulfolobus sp. [Fukuda 2001]
- 38 mM-1 s-1 for pyruvate (pH 7.5, 80°C, mutant enzyme T256S); Sulfolobus sp. [Fukuda 2001]
- 4.3 mM-1 s-1 for 2-oxoglutarate (pH 7.5, 80°C, mutant enzyme P254G); Sulfolobus sp. [Fukuda 2001]
- 4.6 mM-1 s-1 for 2-oxoglutarate (pH 7.5, 80°C, mutant enzyme I255L); Sulfolobus sp. [Fukuda 2001]
- 41 mM-1 s-1 for pyruvate (pH 7.5, 80°C, mutant enzyme I255M); Sulfolobus sp. [Fukuda 2001]
- 46 mM-1 s-1 for 2-oxoglutarate (pH 7.0, 55°C); Saccharolobus solfataricus [Park 2006]
- 46.2 mM-1 s-1 for 2-oxoglutarate (pH 7.0, 55°C); Saccharolobus solfataricus [Park 2006]
- 7.2 mM-1 s-1 for pyruvate (pH 7.5, 80°C, mutant enzyme P253F); Sulfolobus sp. [Fukuda 2001]
- 7.7 mM-1 s-1 for 2-oxoglutarate (pH 7.5, 80°C, mutant enzyme I255M); Sulfolobus sp. [Fukuda 2001]
- 8.3 mM-1 s-1 for 2-oxoglutarate (pH 7.5, 80°C, mutant enzyme I255S); Sulfolobus sp. [Fukuda 2001]
- 8.7 mM-1 s-1 for pyruvate (pH 7.0, 55°C); Saccharolobus solfataricus [Park 2006]
- 8.73 mM-1 s-1 for pyruvate (pH 7.0, 55°C); Saccharolobus solfataricus [Park 2006]

References:
[Kerscher 1981] Kerscher, L.; Oesterhelt, D. Purification and properties of two 2-oxoacid:ferredoxin oxidoreductases from Halobacterium halobium (1981), Eur. J. Biochem., 116, 587-594.
[Zhang 1996] Zhang, Q.; Iwaaki, T.; Wakagi, T.; Oshima, T. 2-Oxoacid:ferredoxin oxidoreductase from the thermoacidophilic archaeon, Sulfolobus sp. strain 7 (1996), J. Biochem., 120, 587-599.
[Fukuda 2002] Fukuda, E.; Wakagi, T. Substrate recognition by 2-oxoacid:ferredoxin oxidoreductase from Sulfolobus sp. strain 7 (2002), Biochim. Biophys. Acta, 1597, 74-80.
[Nishizawa 2005] Nishizawa, Y.; Yabuki, T.; Fukuda, E.; Wakagi, T. Gene expression and characterization of two 2-oxoacid:ferredoxin oxidoreductases from Aeropyrum pernix K1 (2005), FEBS Lett., 579, 2319-2322.
[Park 2006] Park, Y.J.; Yoo, C.B.; Choi, S.Y.; Lee, H.B. Purifications and characterizations of a ferredoxin and its related 2-oxoacid:ferredoxin oxidoreductase from the hyperthermophilic archaeon, Sulfolobus solfataricus P1 (2006), J. Biochem. Mol. Biol., 39, 46-54.
[Luo 2009] Luo, J.; Fukuda, E.; Takase, H.; Fushinobu, S.; Shoun, H.; Wakagi, T. Identification of the lysine residue responsible for coenzyme A binding in the heterodimeric 2-oxoacid:ferredoxin oxidoreductase from Sulfolobus tokodaii, a thermoacidophilic archaeon, using 4-fluoro-7-nitrobenzofurazan as an affinity label (2009), Biochim. Biophys. Acta, 1794, 335-340.
[Fukuda 2001] Fukuda, E.; Kino, H.; Matsuzawa, H.; Wakagi, T. Role of a highly conserved YPITP motif in 2-oxoacid:ferredoxin oxidoreductase: heterologous expression of the gene from Sulfolobus sp.strain 7, and characterization of the recombinant and variant enzymes (2001), Eur. J. Biochem., 268, 5639-5646.
[Yan 2014] Yan, Z.; Fushinobu, S.; Wakagi, T. Four Cys residues in heterodimeric 2-oxoacid:ferredoxin oxidoreductase are required for CoA-dependent oxidative decarboxylation but not for a non-oxidative decarboxylation (2014), Biochim. Biophys. Acta, 1844, 736-743.
[Iwasaki 1995] Iwasaki, T.; Wakagi, T.; Oshima, T. Ferredoxin-dependent redox system of a thermoacidophilic archaeon, Sulfolobus sp. strain 7. Purification and characterization of a novel reduced ferredoxin-reoxidizing iron-sulfur flavoprotein (1995), J. Biol. Chem., 270, 17878-17883.
[Iwasaki 2001] Iwasaki, T.; Oshima, T. Ferredoxin and related enzymes from Sulfolobus (2001), Methods Enzymol., 334, 3-22.
[Yan 2016] Yan, Z.; Maruyama, A.; Arakawa, T.; Fushinobu, S.; Wakagi, T. Crystal structures of archaeal 2-oxoacid:ferredoxin oxidoreductases from Sulfolobus tokodaii (2016), Sci. Rep., 6, 33061.
[Gibson 2016] Gibson, M.I.; Chen, P.Y.; Drennan, C.L. A structural phylogeny for understanding 2-oxoacid oxidoreductase function (2016), Curr. Opin. Struct. Biol., 41, 54-61.
[Li 2016] Li, B.; Elliott, S. The catalytic bias of 2-oxoacid: ferredoxin oxidoreductase in CO2: evolution and reduction through a ferredoxin-mediated electrocatalytic assay (2016), Electrochim. Acta, 199, 349-356.
[Yokooji 2013] Yokooji, Y.; Sato, T.; Fujiwara, S.; Imanaka, T.; Atomi, H. Genetic examination of initial amino acid oxidation and glutamate catabolism in the hyperthermophilic archaeon Thermococcus kodakarensis (2013), J. Bacteriol., 195, 1940-1948.
[Witt 2019] Witt, A.; Pozzi, R.; Diesch, S.; Haedicke, O.; Grammel, H. New light on ancient enzymes - in vitro CO2 fixation by pyruvate synthase of Desulfovibrio africanus and Sulfolobus acidocaldarius (2019), FEBS J., 286, 4494-4508 .